Organism: Homo sapiens
Source: miRTarBase
Content: experimentally tested microRNA to target interactions; genes are those of the organism named

Weak evidence from HITS-CLIP, PMID 19536157 (7):
- GADD45GIP1 (GADD45G interacting protein 1)
- KIAA1586 (KIAA1586)
- PEAK1 (pseudopodium enriched atypical kinase 1)
- PSMB2 (proteasome 20S subunit beta 2)
- QRFPR (pyroglutamylated RFamide peptide receptor)
- SMG1 (SMG1 nonsense mediated mRNA decay associated PI3K related kinase)
- ZNF669 (zinc finger protein 669)

Weak evidence from HITS-CLIP, PMID 22927820 (1):
TMEM186

Weak evidence from HITS-CLIP, PMID 23313552 (1):
NRIP1

Weak evidence from HITS-CLIP, PMID 23706177 (1):
COX6B1

Weak evidence from HITS-CLIP, PMID 23824327 (32):
PPP1R3B PLEKHG3 KIF1C ZNF786 SH3D19 DNAAF10 SLC35F6 HRH4 AOPEP MICA GINM1 HFE SLC35F5 MTRNR2L5 BLOC1S6 ICA1L ABHD15 UBN2 LRRD1 TIMM29 KIR3DX1 ZNF556 CCDC69 C20orf144 WDPCP
ISG20L2 MSRB3 POLA2 IRGQ XIAP SEC14L4 HM13

Weak evidence from HITS-CLIP, PMID 27418678 (1):
- PRKAR2A (protein kinase cAMP-dependent type II regulatory subunit alpha)

Weak evidence from PAR-CLIP, PMID 20371350 (6):
KLK10, CDK2AP2, TUBB2A, GRWD1, TTLL12, UGT2B4

Weak evidence from PAR-CLIP, PMID 21572407 (8):
BASP1 CCND2 CNOT6L IFNAR2 LIN52 TENT4A TXLNG YOD1

Weak evidence from PAR-CLIP, PMID 22012620 (4):
PABPN1L, CYGB, MTRNR2L3, C6orf132

Weak evidence from PAR-CLIP, PMID 22100165 (1):
ANKRD46

Weak evidence from PAR-CLIP, PMID 23446348 (9):
CPM, DIPK2B, HACD2, KIF18B, RRP7A, SHROOM4, SP110, SYNPO2L, TRAF3IP2

Weak evidence from PAR-CLIP, PMID 23592263 (37):
ADAR, ANK1, AP3D1, CCND1, DYRK3, EFNA1, EPHA2, FAM217B, FTSJ3, GABARAP, JOSD1, KCND3, METTL1, MRAS, MRPL34, MTMR10, NRAS, NUAK2, PDPR, PDZD11, PIN1, POC1A, POM121C, PPP1R16B, RNF111,
SLC25A28, SOX4, TADA2B, TAOK1, TMEM214, TNFRSF10B, TNFRSF10D, TOMM20, TWIST1, UBE2N, WASL, XKR4

Weak evidence from PAR-CLIP, PMID 24398324 (2):
GGA3, TJAP1

Weak evidence from PAR-CLIP, PMID 26701625 (23):
ADGRE5, CASKIN2, COL1A1, DCXR, EHD2, GNB1, INAFM1, KLHDC10, KLHL36, LHX6, MLF2, NGFR, NTSR1, PLEKHG5, POLE3, PTK7, REPIN1, RUSF1, SETD5, TMEM127, TRMU, UBL5, YWHAZ

Weak evidence from PAR-CLIP, PMID 27292025 (7):
- MORF4L2 (mortality factor 4 like 2)
- CASP8 (caspase 8)
- LDLR (low density lipoprotein receptor)
- MTRNR2L10 (MT-RNR2 like 10 (pseudogene))
- LPP (LIM domain containing preferred translocation partner in lipoma)
- KLF13 (KLF transcription factor 13)
- APOBEC4 (apolipoprotein B mRNA editing enzyme catalytic polypeptide like 4)

microRNA: hsa-miR-2392
